Koduru2022 - Lactobacillus plantarum JDM1 (BioModels MODEL2210190007): Butanoate metabolism
Organism: Lactiplantibacillus plantarum JDM1
15 reactions and 17 genes.

1. 2-methylpropanal dehydrogenase (acid forming) (2MPALDH), EC 1.1.1.1
   2-methylpropanal + H2O + NAD+ <-> 2-methylpropanoic acid + 2 H+ + NADH  (cytosol)

2. 2-methylpropanol dehydrogenase (2MPDH), EC 1.1.1.1
   2-methylpropanal + H+ + NADH <-> 2-methylpropanol + NAD+  (cytosol)

3. 3-methylbutanol dehydrogenase (ALCD3MB), EC 1.1.1.1
   3-methylbutanal + H+ + NADH <-> 3-methylbutanol + NAD+  (cytosol)
   Genes: COBRAProtein6 [JDM1_RS06445] or COBRAProtein7 [JDM1_RS06970] or COBRAProtein8 [JDM1_RS07025] or COBRAProtein9 [JDM1_RS07045] or COBRAProtein10 [JDM1_RS09895] or COBRAProtein11 [JDM1_RS11620]

4. 2-aceto-2-hydroxybutanoate synthase (ACHBS), EC 2.2.1.6
   2-Oxobutanoate + H+ + Pyruvate -> (S)-2-Aceto-2-hydroxybutanoate + CO2  (cytosol)
   Genes: COBRAProtein34 [JDM1_RS04145]

5. 2 methylbutanoyl p acyl kinase (ACKILE), EC 2.7.2.1
   2 methylbutanoyl p + ADP -> 2-methyl butanoic acid + ATP  (cytosol)
   Genes: COBRAProtein35 [JDM1_RS09470]

6. 2-methylbutanal dehydrogenase (acid forming) (2MBALDH), EC 1.1.1.1
   2-Methylbutanal + H2O + NAD+ <-> 2-methyl butanoic acid + 2 H+ + NADH  (cytosol)

7. isovaleryl p acyl kinase (ACKLEU), EC 2.7.2.1
   ADP + isovaleryl_phosphate -> 3-methylbutanoic acid + ATP  (cytosol)
   Genes: COBRAProtein36 [JDM1_RS01345] or COBRAProtein35 [JDM1_RS09470]

8. isobutyryl p acyl kinase (ACKVAL), EC 2.7.2.1
   ADP + isobutyryl_phosphate -> 2-methylpropanoic acid + ATP  (cytosol)
   Genes: COBRAProtein36 [JDM1_RS01345] or COBRAProtein35 [JDM1_RS09470]

9. acetolactate decarboxylase (ACLDC), EC 4.1.1.5
   (S)-2-Acetolactate + H+ -> (R)-Acetoin + CO2  (cytosol)
   Genes: COBRAProtein38 [JDM1_RS08450]

10. acetoin dehydrogenase complex, E1 component, beta subunit (ACNDHE1B), EC 2.3.1.190
   (R)-Acetoin + CoA + NAD+ -> Acetaldehyde + Acetyl-CoA + H+ + NADH  (cytosol)
   Genes: COBRAProtein43 [JDM1_RS08985] and COBRAProtein44 [JDM1_RS08990] and COBRAProtein42 [JDM1_RS08980] and COBRAProtein41 [JDM1_RS08975]

11. (R,R)-butanediol dehydrogenase (BTDD-RR), EC 1.1.1.4
   (R,R)-2,3-Butanediol + NAD+ <-> (R)-Acetoin + H+ + NADH  (cytosol)
   Genes: COBRAProtein132 [JDM1_RS14235]

12. acetoin dehydrogenase (ACTD), EC 1.1.1.303
   (R)-Acetoin + NAD+ <-> Diacetyl + H+ + NADH  (cytosol)
   Genes: COBRAProtein779 [JDM1_RS14030]

13. alcohol dehydrogenase (2-Methylbutanol) (ALCD2MB), EC 1.1.1.1
   2-methylbutanol + NAD+ <-> 2-Methylbutanal + H+ + NADH  (cytosol)
   Genes: COBRAProtein6 [JDM1_RS06445] or COBRAProtein7 [JDM1_RS06970] or COBRAProtein8 [JDM1_RS07025] or COBRAProtein9 [JDM1_RS07045] or COBRAProtein10 [JDM1_RS09895] or COBRAProtein11 [JDM1_RS11620] or COBRAProtein22 [JDM1_RS14730]

14. oxidative decarboxylation of acetolacate (chemical) (ALOX)
   (S)-2-Acetolactate + H+ + 0.5 O2 -> CO2 + Diacetyl + H2O  (cytosol)

15. butyraldehyde:NAD+ oxidoreductase (CoA-acetylating) (BUTALD), EC 1.2.1.10
   Butanoyl-CoA + H+ + NADH <-> Butanal + CoA + NAD+  (cytosol)
   Genes: COBRAProtein22 [JDM1_RS14730]

Genes: COBRAProtein6, COBRAProtein7, COBRAProtein8, COBRAProtein9, COBRAProtein10, COBRAProtein11, COBRAProtein34, COBRAProtein35, COBRAProtein36, COBRAProtein38, COBRAProtein43, COBRAProtein44, COBRAProtein42, COBRAProtein41, COBRAProtein22, COBRAProtein132, COBRAProtein779